One subsystem of Bordbar2011_TissueSpecific-Adipocyte_MetabolicNetwork (BioModels MODEL1111070000), a genome-scale metabolic model of Homo sapiens: 32 reactions and 30 genes (part 1 of 2).

1. Beta oxidation of fatty acid
   6 CoA + 5 FAD + 6 H2O + 6 NAD+ + tetradecenoyl-CoA (C14:1CoA, n-5) => 7 Acetyl-CoA + 5 FADH2 + 6 H+ + 6 NADH  (mitochondrion)
   Genes: ((NM_006111.1 and NM_000016.2 and NM_001919.2 and NM_004092.2 and NM_001037811.2) or (NM_006111.1 and NM_001608.2 and NM_001919.2 and NM_004092.2 and NM_001037811.2) or (NM_006111.1 and NM_014049.3 and NM_001919.2 and NM_004092.2 and NM_004493.2) or (NM_006111.1 and NM_014049.3 and NM_001919.2 and NM_004092.2 and NM_005327.2) or (NM_001608.2 and NM_001919.2 and (NM_000182.3 and NM_000183.1)) or (NM_006111.1 and NM_000016.2 and NM_001919.2 and NM_004092.2 and NM_004493.2) or (NM_006111.1 and NM_000016.2 and NM_001919.2 and NM_004092.2 and NM_005327.2) or (NM_006111.1 and NM_001127328.1 and NM_001919.2 and NM_004092.2 and NM_004493.2) or (NM_006111.1 and NM_001608.2 and NM_001919.2 and NM_004092.2 and NM_004493.2) or (NM_006111.1 and NM_001608.2 and NM_001919.2 and NM_004092.2 and NM_005327.2) or (NM_000016.2 and NM_001919.2 and (NM_000182.3 and NM_000183.1))...

2. Beta oxidation of odd chain fatty acid
   CoA + FAD + H2O + NAD+ + pentadecanoyl-CoA (C15:0CoA) => Acetyl-CoA + FADH2 + H+ + NADH + tridecanoyl-CoA (C13:0CoA)  (mitochondrion)
   Genes: ((NM_006111.1 and NM_001608.2 and NM_004092.2 and NM_005327.2) or (NM_006111.1 and NM_014049.3 and NM_004092.2 and NM_004493.2) or (NM_006111.1 and NM_014049.3 and NM_004092.2 and NM_005327.2) or (NM_000016.2 and (NM_000182.3 and NM_000183.1)) or (NM_014049.3 and (NM_000182.3 and NM_000183.1)) or (NM_006111.1 and NM_000016.2 and NM_004092.2 and NM_001037811.2) or (NM_006111.1 and NM_001127328.1 and NM_004092.2 and NM_001037811.2) or (NM_006111.1 and NM_001127328.1 and NM_004092.2 and NM_005327.2) or (NM_006111.1 and NM_014049.3 and NM_004092.2 and NM_001037811.2) or (NM_001608.2 and (NM_000182.3 and NM_000183.1)) or (NM_001127328.1 and (NM_000182.3 and NM_000183.1)) or (NM_006111.1 and NM_000016.2 and NM_004092.2 and NM_004493.2) or (NM_006111.1 and NM_000016.2 and NM_004092.2 and NM_005327.2) or (NM_006111.1 and NM_001127328.1 and NM_004092.2 and NM...

3. Beta oxidation of odd chain fatty acid
   CoA + FAD + H2O + NAD+ + tridecanoyl-CoA (C13:0CoA) => Acetyl-CoA + endecanoyl-CoA (C11:0CoA) + FADH2 + H+ + NADH  (mitochondrion)
   Genes: (NM_006111.1 and NM_001608.2 and NM_004092.2 and NM_001037811.2) or (NM_006111.1 and NM_000016.2 and NM_004092.2 and NM_004493.2) or (NM_006111.1 and NM_001127328.1 and NM_004092.2 and NM_005327.2) or (NM_006111.1 and NM_001608.2 and NM_004092.2 and NM_005327.2) or (NM_006111.1 and NM_000016.2 and NM_004092.2 and NM_001037811.2) or (NM_006111.1 and NM_001127328.1 and NM_004092.2 and NM_004493.2) or (NM_001127328.1 and (NM_000182.3 and NM_000183.1)) or (NM_006111.1 and NM_001608.2 and NM_004092.2 and NM_004493.2) or (NM_006111.1 and NM_000016.2 and NM_004092.2 and NM_005327.2) or (NM_006111.1 and NM_001127328.1 and NM_004092.2 and NM_001037811.2) or (NM_001608.2 and (NM_000182.3 and NM_000183.1)) or (NM_000016.2 and (NM_000182.3 and NM_000183.1))

4. Beta oxidation of odd chain fatty acid
   CoA + endecanoyl-CoA (C11:0CoA) + FAD + H2O + NAD+ => Acetyl-CoA + FADH2 + H+ + NADH + nonanoyl-CoA (C9:0CoA)  (mitochondrion)
   Genes: (NM_000016.2 and (NM_000182.3 and NM_000183.1)) or (NM_006111.1 and NM_001608.2 and NM_004092.2 and NM_005327.2) or (NM_006111.1 and NM_000016.2 and NM_004092.2 and NM_004493.2) or (NM_006111.1 and NM_000016.2 and NM_004092.2 and NM_005327.2) or (NM_006111.1 and NM_001127328.1 and NM_004092.2 and NM_004493.2) or (NM_001127328.1 and (NM_000182.3 and NM_000183.1)) or (NM_001608.2 and (NM_000182.3 and NM_000183.1)) or (NM_006111.1 and NM_001608.2 and NM_004092.2 and NM_001037811.2) or (NM_006111.1 and NM_001608.2 and NM_004092.2 and NM_004493.2) or (NM_006111.1 and NM_000016.2 and NM_004092.2 and NM_001037811.2) or (NM_006111.1 and NM_001127328.1 and NM_004092.2 and NM_001037811.2) or (NM_006111.1 and NM_001127328.1 and NM_004092.2 and NM_005327.2)

5. Beta oxidation of odd chain fatty acid
   CoA + FAD + H2O + NAD+ + nonanoyl-CoA (C9:0CoA) => Acetyl-CoA + FADH2 + H+ + heptanoyl-CoA (C7:0CoA) + NADH  (mitochondrion)
   Genes: (NM_001127328.1 and (NM_000182.3 and NM_000183.1)) or (NM_000016.2 and (NM_000182.3 and NM_000183.1)) or (NM_001608.2 and (NM_000182.3 and NM_000183.1)) or (NM_006111.1 and NM_001608.2 and NM_004092.2 and NM_001037811.2) or (NM_006111.1 and NM_001608.2 and NM_004092.2 and NM_004493.2) or (NM_006111.1 and NM_001608.2 and NM_004092.2 and NM_005327.2) or (NM_006111.1 and NM_000016.2 and NM_004092.2 and NM_001037811.2) or (NM_006111.1 and NM_000016.2 and NM_004092.2 and NM_004493.2) or (NM_006111.1 and NM_000016.2 and NM_004092.2 and NM_005327.2) or (NM_006111.1 and NM_001127328.1 and NM_004092.2 and NM_001037811.2) or (NM_006111.1 and NM_001127328.1 and NM_004092.2 and NM_004493.2) or (NM_006111.1 and NM_001127328.1 and NM_004092.2 and NM_005327.2)

6. Beta oxidation of odd chain fatty acid
   CoA + FAD + H2O + heptanoyl-CoA (C7:0CoA) + NAD+ => Acetyl-CoA + FADH2 + H+ + NADH + Pentanoyl-CoA (C5:0CoA)  (mitochondrion)
   Genes: (NM_006111.1 and NM_000016.2 and NM_004092.2 and NM_001037811.2) or (NM_006111.1 and NM_000016.2 and NM_004092.2 and NM_004493.2) or (NM_006111.1 and NM_001127328.1 and NM_004092.2 and NM_005327.2) or (NM_000016.2 and (NM_000182.3 and NM_000183.1)) or (NM_001127328.1 and (NM_000182.3 and NM_000183.1)) or (NM_006111.1 and NM_001608.2 and NM_004092.2 and NM_004493.2) or (NM_006111.1 and NM_001608.2 and NM_004092.2 and NM_005327.2) or (NM_006111.1 and NM_001127328.1 and NM_004092.2 and NM_001037811.2) or (NM_006111.1 and NM_001127328.1 and NM_004092.2 and NM_004493.2) or (NM_006111.1 and NM_001608.2 and NM_004092.2 and NM_001037811.2) or (NM_006111.1 and NM_000016.2 and NM_004092.2 and NM_005327.2) or (NM_001608.2 and (NM_000182.3 and NM_000183.1))

7. Beta oxidation of odd chain fatty acid
   CoA + FAD + H2O + NAD+ + Pentanoyl-CoA (C5:0CoA) => Acetyl-CoA + FADH2 + H+ + NADH + Propanoyl-CoA (C3:0CoA)  (mitochondrion)
   Genes: (NM_006111.1 and NM_000017.2 and NM_004092.2 and NM_005327.2) or (NM_006111.1 and NM_000016.2 and NM_004092.2 and NM_001037811.2) or (NM_006111.1 and NM_001127328.1 and NM_004092.2 and NM_004493.2) or (NM_001127328.1 and (NM_000182.3 and NM_000183.1)) or (NM_006111.1 and NM_000017.2 and NM_004092.2 and NM_004493.2) or (NM_006111.1 and NM_000016.2 and NM_004092.2 and NM_005327.2) or (NM_006111.1 and NM_001127328.1 and NM_004092.2 and NM_001037811.2) or (NM_000017.2 and (NM_000182.3 and NM_000183.1)) or (NM_000016.2 and (NM_000182.3 and NM_000183.1)) or (NM_006111.1 and NM_000017.2 and NM_004092.2 and NM_001037811.2) or (NM_006111.1 and NM_000016.2 and NM_004092.2 and NM_004493.2) or (NM_006111.1 and NM_001127328.1 and NM_004092.2 and NM_005327.2)

8. Beta oxidation of fatty acid
   7 CoA + 6 FAD + 7 H2O + hexadecenoyl-CoA (C16:1CoA, n-7) + 7 NAD+ => 8 Acetyl-CoA + 6 FADH2 + 7 H+ + 7 NADH  (mitochondrion)
   Genes: ((NM_006111.1 and NM_000016.2 and NM_001919.2 and NM_004092.2 and NM_001037811.2) or (NM_006111.1 and NM_000016.2 and NM_001919.2 and NM_004092.2 and NM_005327.2) or (NM_006111.1 and NM_001127328.1 and NM_001919.2 and NM_004092.2 and NM_001037811.2) or (NM_006111.1 and NM_001127328.1 and NM_001919.2 and NM_004092.2 and NM_004493.2) or (NM_006111.1 and NM_001608.2 and NM_001919.2 and NM_004092.2 and NM_004493.2) or (NM_006111.1 and NM_001608.2 and NM_001919.2 and NM_004092.2 and NM_005327.2) or (NM_006111.1 and NM_014049.3 and NM_001919.2 and NM_004092.2 and NM_004493.2) or (NM_006111.1 and NM_014049.3 and NM_001919.2 and NM_004092.2 and NM_005327.2) or (NM_006111.1 and NM_001033859.1 and NM_001919.2 and NM_004092.2 and NM_001037811.2) or (NM_006111.1 and NM_000018.2 and NM_001919.2 and NM_004092.2 and NM_001037811.2) or (NM_006111.1 and NM_000018.2 and NM_001919...

9. Beta oxidation of fatty acid
   7 CoA + 6 FAD + 7 H2O + hexadecenoyl-CoA (C16:1CoA, n-9) + 7 NAD+ => 8 Acetyl-CoA + 6 FADH2 + 7 H+ + 7 NADH  (mitochondrion)
   Genes: ((NM_006111.1 and NM_000016.2 and NM_001919.2 and NM_004092.2 and NM_001037811.2) or (NM_006111.1 and NM_001127328.1 and NM_001919.2 and NM_004092.2 and NM_004493.2) or (NM_006111.1 and NM_001127328.1 and NM_001919.2 and NM_004092.2 and NM_005327.2) or (NM_006111.1 and NM_001608.2 and NM_001919.2 and NM_004092.2 and NM_005327.2) or (NM_006111.1 and NM_014049.3 and NM_001919.2 and NM_004092.2 and NM_001037811.2) or (NM_006111.1 and NM_001033859.1 and NM_001919.2 and NM_004092.2 and NM_001037811.2) or (NM_006111.1 and NM_000018.2 and NM_001919.2 and NM_004092.2 and NM_004493.2) or (NM_001608.2 and NM_001919.2 and (NM_000182.3 and NM_000183.1)) or (NM_006111.1 and NM_000016.2 and NM_001919.2 and NM_004092.2 and NM_004493.2) or (NM_006111.1 and NM_000016.2 and NM_001919.2 and NM_004092.2 and NM_005327.2) or (NM_006111.1 and NM_001608.2 and NM_001919.2 and NM_00409...

10. Beta oxidation of fatty acid
   8 CoA + 7 FAD + 8 H2O + 8 NAD+ + octadecenoyl-CoA (C18:1CoA, n-5) => 9 Acetyl-CoA + 7 FADH2 + 8 H+ + 8 NADH  (mitochondrion)
   Genes: ((NM_006111.1 and NM_001608.2 and NM_001919.2 and NM_004092.2 and NM_005327.2) or (NM_006111.1 and NM_001033859.1 and NM_001919.2 and NM_004092.2 and NM_001037811.2) or (NM_006111.1 and NM_000018.2 and NM_001919.2 and NM_004092.2 and NM_004493.2) or (NM_014049.3 and NM_001919.2 and (NM_000182.3 and NM_000183.1)) or (NM_001033859.1 and NM_001919.2 and (NM_000182.3 and NM_000183.1)) or (NM_006111.1 and NM_014049.3 and NM_001919.2 and NM_004092.2 and NM_001037811.2) or (NM_006111.1 and NM_001033859.1 and NM_001919.2 and NM_004092.2 and NM_004493.2) or (NM_006111.1 and NM_000018.2 and NM_001919.2 and NM_004092.2 and NM_005327.2) or (NM_000018.2 and NM_001919.2 and (NM_000182.3 and NM_000183.1)) or (NM_006111.1 and NM_001608.2 and NM_001919.2 and NM_004092.2 and NM_001037811.2) or (NM_006111.1 and NM_001608.2 and NM_001919.2 and NM_004092.2 and NM_004493.2) or ...

11. Beta oxidation of fatty acid
   8 CoA + 7 FAD + 8 H2O + 8 NAD+ + octadecenoyl-CoA (C18:1CoA, n-7) => 9 Acetyl-CoA + 7 FADH2 + 8 H+ + 8 NADH  (mitochondrion)
   Genes: ((NM_006111.1 and NM_001608.2 and NM_001919.2 and NM_004092.2 and NM_005327.2) or (NM_006111.1 and NM_014049.3 and NM_001919.2 and NM_004092.2 and NM_001037811.2) or (NM_006111.1 and NM_001033859.1 and NM_001919.2 and NM_004092.2 and NM_001037811.2) or (NM_006111.1 and NM_001033859.1 and NM_001919.2 and NM_004092.2 and NM_004493.2) or (NM_014049.3 and NM_001919.2 and (NM_000182.3 and NM_000183.1)) or (NM_006111.1 and NM_001608.2 and NM_001919.2 and NM_004092.2 and NM_001037811.2) or (NM_006111.1 and NM_014049.3 and NM_001919.2 and NM_004092.2 and NM_004493.2) or (NM_006111.1 and NM_001033859.1 and NM_001919.2 and NM_004092.2 and NM_005327.2) or (NM_006111.1 and NM_000018.2 and NM_001919.2 and NM_004092.2 and NM_004493.2) or (NM_006111.1 and NM_000018.2 and NM_001919.2 and NM_004092.2 and NM_005327.2) or (NM_001033859.1 and NM_001919.2 and (NM_000182.3 and NM_...

12. Beta oxidation of fatty acid
   8 CoA + 7 FAD + 8 H2O + 8 NAD+ + octadecenoyl-CoA (C18:1CoA, n-9) => 9 Acetyl-CoA + 7 FADH2 + 8 H+ + 8 NADH  (mitochondrion)
   Genes: ((NM_006111.1 and NM_001608.2 and NM_001919.2 and NM_004092.2 and NM_001037811.2) or (NM_006111.1 and NM_001608.2 and NM_001919.2 and NM_004092.2 and NM_004493.2) or (NM_006111.1 and NM_001608.2 and NM_001919.2 and NM_004092.2 and NM_005327.2) or (NM_006111.1 and NM_014049.3 and NM_001919.2 and NM_004092.2 and NM_005327.2) or (NM_006111.1 and NM_001033859.1 and NM_001919.2 and NM_004092.2 and NM_001037811.2) or (NM_006111.1 and NM_000018.2 and NM_001919.2 and NM_004092.2 and NM_001037811.2) or (NM_006111.1 and NM_000018.2 and NM_001919.2 and NM_004092.2 and NM_004493.2) or (NM_006111.1 and NM_000018.2 and NM_001919.2 and NM_004092.2 and NM_005327.2) or (NM_006111.1 and NM_014049.3 and NM_001919.2 and NM_004092.2 and NM_001037811.2) or (NM_006111.1 and NM_014049.3 and NM_001919.2 and NM_004092.2 and NM_004493.2) or (NM_006111.1 and NM_001033859.1 and NM_001919.2 ...

13. Beta oxidation of fatty acid
   8 CoA + 6 FAD + 8 H2O + 8 NAD+ + octadecadienoyl-CoA (C18:2CoA, n-6) => 9 Acetyl-CoA + 6 FADH2 + 8 H+ + 8 NADH  (mitochondrion)
   Genes: ((NM_006111.1 and NM_001608.2 and NM_001359.1 and NM_001919.2 and NM_004092.2 and NM_001037811.2) or (NM_006111.1 and NM_001608.2 and NM_001359.1 and NM_001919.2 and NM_004092.2 and NM_005327.2) or (NM_006111.1 and NM_014049.3 and NM_001359.1 and NM_001919.2 and NM_004092.2 and NM_001037811.2) or (NM_006111.1 and NM_014049.3 and NM_001359.1 and NM_001919.2 and NM_004092.2 and NM_004493.2) or (NM_006111.1 and NM_001033859.1 and NM_001359.1 and NM_001919.2 and NM_004092.2 and NM_001037811.2) or (NM_006111.1 and NM_001033859.1 and NM_001359.1 and NM_001919.2 and NM_004092.2 and NM_004493.2) or (NM_006111.1 and NM_001033859.1 and NM_001359.1 and NM_001919.2 and NM_004092.2 and NM_005327.2) or (NM_006111.1 and NM_000018.2 and NM_001359.1 and NM_001919.2 and NM_004092.2 and NM_004493.2) or (NM_006111.1 and NM_000018.2 and NM_001359.1 and NM_001919.2 and NM_004092.2 and ...

14. Beta oxidation of fatty acid
   8 CoA + 5 FAD + 8 H2O + 8 NAD+ + octadecatrienoyl-CoA (C18:3CoA, n-3) => 9 Acetyl-CoA + 5 FADH2 + 8 H+ + 8 NADH  (mitochondrion)
   Genes: ((NM_006111.1 and NM_001608.2 and NM_001359.1 and NM_001919.2 and NM_004092.2 and NM_004493.2) or (NM_006111.1 and NM_001608.2 and NM_001359.1 and NM_001919.2 and NM_004092.2 and NM_005327.2) or (NM_006111.1 and NM_014049.3 and NM_001359.1 and NM_001919.2 and NM_004092.2 and NM_001037811.2) or (NM_006111.1 and NM_014049.3 and NM_001359.1 and NM_001919.2 and NM_004092.2 and NM_005327.2) or (NM_006111.1 and NM_001033859.1 and NM_001359.1 and NM_001919.2 and NM_004092.2 and NM_001037811.2) or (NM_006111.1 and NM_000018.2 and NM_001359.1 and NM_001919.2 and NM_004092.2 and NM_001037811.2) or (NM_006111.1 and NM_000018.2 and NM_001359.1 and NM_001919.2 and NM_004092.2 and NM_004493.2) or (NM_006111.1 and NM_001608.2 and NM_001359.1 and NM_001919.2 and NM_004092.2 and NM_001037811.2) or (NM_006111.1 and NM_014049.3 and NM_001359.1 and NM_001919.2 and NM_004092.2 and NM_...

15. Beta oxidation of long chain fatty acid
   CoA + Eicosanoyl-CoA (n-C20:0CoA) + FAD + H2O + NAD+ => Acetyl-CoA + FADH2 + H+ + NADH + Stearyl-CoA (n-C18:0CoA)  (mitochondrion)
   Genes: (NM_006111.1 and NM_014049.3 and NM_004092.2 and NM_004493.2) or (NM_006111.1 and NM_001033859.1 and NM_004092.2 and NM_005327.2) or (NM_006111.1 and NM_000018.2 and NM_004092.2 and NM_001037811.2) or (NM_014049.3 and (NM_000182.3 and NM_000183.1)) or (NM_006111.1 and NM_014049.3 and NM_004092.2 and NM_001037811.2) or (NM_006111.1 and NM_001033859.1 and NM_004092.2 and NM_004493.2) or (NM_006111.1 and NM_000018.2 and NM_004092.2 and NM_005327.2) or (NM_000018.2 and (NM_000182.3 and NM_000183.1)) or (NM_006111.1 and NM_000018.2 and NM_004092.2 and NM_004493.2) or (NM_006111.1 and NM_014049.3 and NM_004092.2 and NM_005327.2) or (NM_006111.1 and NM_001033859.1 and NM_004092.2 and NM_001037811.2) or (NM_001033859.1 and (NM_000182.3 and NM_000183.1))

16. Beta oxidation of long chain fatty acid
   CoA + FAD + H2O + NAD+ + Stearyl-CoA (n-C18:0CoA) => Acetyl-CoA + FADH2 + H+ + NADH + Palmitoyl-CoA (n-C16:0CoA)  (mitochondrion)
   Genes: ((NM_006111.1 and NM_001608.2 and NM_004092.2 and NM_001037811.2) or (NM_006111.1 and NM_001608.2 and NM_004092.2 and NM_004493.2) or (NM_006111.1 and NM_014049.3 and NM_004092.2 and NM_004493.2) or (NM_006111.1 and NM_014049.3 and NM_004092.2 and NM_005327.2) or (NM_006111.1 and NM_001033859.1 and NM_004092.2 and NM_004493.2) or (NM_006111.1 and NM_000018.2 and NM_004092.2 and NM_004493.2) or (NM_006111.1 and NM_000018.2 and NM_004092.2 and NM_005327.2) or (NM_006111.1 and NM_001608.2 and NM_004092.2 and NM_005327.2) or (NM_006111.1 and NM_014049.3 and NM_004092.2 and NM_001037811.2) or (NM_006111.1 and NM_001033859.1 and NM_004092.2 and NM_001037811.2) or (NM_006111.1 and NM_001033859.1 and NM_004092.2 and NM_005327.2) or (NM_006111.1 and NM_000018.2 and NM_004092.2 and NM_001037811.2) or (NM_001033859.1 and (NM_000182.3 and NM_000183.1)) or (NM_000018.2...

Subsystem: Fatty acid oxidation